PRSS2
Organism: Homo sapiens
Protein name: Trypsin-2

Receptors in cell-cell communication lists:
F2R (Proteinase-activated receptor 1): listed by CellChatDB (via LIANA), CellChatDB v2, LIANA consensus, NicheNet v2, OmniPath ligrecextra; PARs signalling; secreted signaling; KEGG: hsa04080; stimulation
F2RL1 (Proteinase-activated receptor 2): listed by CellChatDB (via LIANA), CellChatDB v2, LIANA consensus, NicheNet v2, OmniPath ligrecextra; PARs signalling; secreted signaling; KEGG: hsa04080; stimulation; PMID 10978167
F2RL2 (Proteinase-activated receptor 3): listed by CellChatDB (via LIANA), CellChatDB v2, LIANA consensus, NicheNet v2, OmniPath ligrecextra; PARs signalling; secreted signaling; KEGG: hsa04080; stimulation
F2RL3 (Proteinase-activated receptor 4): listed by CellChatDB (via LIANA), CellChatDB v2, LIANA consensus, NicheNet v2, OmniPath ligrecextra; PARs signalling; secreted signaling; KEGG: hsa04080; stimulation
PARD3 (Partitioning defective 3 homolog): listed by CellChatDB (via LIANA), CellChatDB v2, LIANA consensus, OmniPath ligrecextra; PARs signalling; secreted signaling; KEGG: hsa04080; stimulation